Caffeine
Nauphoeta cinerea, Comparative Toxicogenomics Database, MeSH D002110

Effects on cell and tissue processes:
- Caffeine results in increased glutathione biosynthetic process, in Head (PMID 29339219)
- Caffeine results in decreased lipid catabolic process, in Head (PMID 29339219)
- Caffeine results in increased locomotion involved in locomotory behavior (PMID 29339219)
